One subsystem of Ankrah2021 - Genome scale metabolic model of Drosophila gut microbe Lactobacillus brevis (BioModels MODEL2002040005), a genome-scale metabolic model of Levilactobacillus brevis: 3 reactions and 2 genes.

- 2 2-Nitropropane + O2 => 2 Acetone + 2 H+ + 2 Nitrite in the cytoplasm. 2-nitropropane dioxygenase (EC 1.13.12.16), encoded by no_Lb_equivalent.
- H+ + NADH + Nitrate => H2O + NAD+ + Nitrite in the cytoplasm. NTRARx (EC 1.7.1.1), encoded by no_DmCS_equivalent.
- H+ + NADPH + Nitrate => H2O + NADP+ + Nitrite in the cytoplasm. NTRARy (EC 1.7.1.3), encoded by no_DmCS_equivalent.

Subsystem: Nitrogen metabolism